Organism: Escherichia coli O157:H7

Sub-pathway: D-xylulose 5-phosphate from L-ascorbate
Step 1 of 4: Probable L-ascorbate-6-phosphate lactonase UlaG, gene ulaG (Z5801), UniProt Q8XDJ6, EC 3.1.1.-
  L-ascorbate 6-phosphate + H2O = 3-dehydro-L-gulonate 6-phosphate [RHEA:28803]
  Cofactors: a divalent metal cation
  Location: Cytoplasm
  Evidence for the pathway: by sequence model
Step 2 of 4: 3-keto-L-gulonate-6-phosphate decarboxylase UlaD, gene ulaD (Z5805), UniProt Q8XDI7, EC 4.1.1.85
  3-dehydro-L-gulonate 6-phosphate + H(+) = L-xylulose 5-phosphate + CO2 [RHEA:14353]
  Cofactors: Mg(2+)
  Function: Catalyzes the decarboxylation of 3-keto-L-gulonate-6-P into L-xylulose-5-P. Is involved in the anaerobic L-ascorbate utilization.
  Evidence for the pathway: by sequence model
Step 3 of 4: L-ribulose-5-phosphate 3-epimerase UlaE, gene ulaE (Z5806), UniProt Q8XDI5, EC 5.1.3.22
  L-ribulose 5-phosphate = L-xylulose 5-phosphate [RHEA:18497]
  Evidence for the pathway: by sequence model
Step 4 of 4: L-ribulose-5-phosphate 4-epimerase UlaF, gene ulaF (Z5807), UniProt Q8XDI4, EC 5.1.3.4
  L-ribulose 5-phosphate = D-xylulose 5-phosphate [RHEA:22368]
  Cofactors: Zn(2+)
  Function: Catalyzes the isomerization of L-ribulose 5-phosphate to D-xylulose 5-phosphate. Is involved in the anaerobic L-ascorbate utilization.
  Evidence for the pathway: by sequence model

Pathway: L-ascorbate degradation (cofactor degradation) in Escherichia coli O157:H7.
